Complex: SNX4-SNX30, autophagosome assembly regulating complex
Organism: Homo sapiens
Complex Portal accession: CPX-26717
Also called: SNX4-SNX7, endocytosis regulating complex; Sorting nexin complex
Assembly: Heterodimer

Facilitates membrane remodelling and the formation of tubules and vesicles for cargo transport and functions as a critical regulator of the phospholipid scramblase ATG9A (Q7Z3C6) trafficking within the endocytic network, a process essential for productive autophagosome biogenesis. Loss of either SNX4 or SNX30 disrupts ATG9A export from recycling endosomal compartments, causing its mislocalization to degradative organelles, and impairs autophagosome formation. SNX4-SNX7 (CPX-26716) and SNX4-SNX30 (this complex) are associated with overlapping early endosomal compartments.

Properties: SNX4 and SNX30 interact through the BAR (Bin/Amphiphysin/Rvs) domain to control autophagosome biogenesis. The BAR domain recognizes and interacts with regions of membrane curvature, lipid composition, and cargo density.

Gene Ontology: phosphatidylinositol binding (GO:0035091); endocytic vesicle (GO:0030139); early endosome membrane (GO:0031901); autophagosome assembly (GO:0000045)

Components:
SNX4 (Sorting nexin-4, UniProt O95219), 1 copy
SNX30 (Sorting nexin-30, UniProt Q5VWJ9), 1 copy

Evidence: physical interaction evidence used in manual assertion (ECO:0000353); intact:EBI-8099691
References: PMID 32513819, PMID 33374212, PMID 40144551, PMID 23085988